Organism: Homo sapiens

Complexes listed under this subunit:
- [this subunit] x2 [PDB; PDB:4oij, PDB:4oik]

Subunit: CCL1